# dihydrolipoyl dehydrogenase
EC 1.8.1.4
Class: Oxidoreductases > Acting on a sulfur group of donors > With NAD+ or NADP+ as acceptor
Systematic name: protein-N6-(dihydrolipoyl)lysine:NAD+ oxidoreductase
Also called: LDP-Glc; LDP-Val; dehydrolipoate dehydrogenase; diaphorase; dihydrolipoamide dehydrogenase; dihydrolipoamide:NAD+ oxidoreductase; dihydrolipoic dehydrogenase; dihydrothioctic dehydrogenase; lipoamide dehydrogenase (NADH); lipoamide oxidoreductase (NADH); lipoamide reductase; lipoamide reductase (NADH); lipoate dehydrogenase; lipoic acid dehydrogenase; lipoyl dehydrogenase; protein-6-N-(dihydrolipoyl)lysine:NAD+ oxidoreductase

Reaction:
- protein N6-(dihydrolipoyl)lysine + NAD+ = protein N6-(lipoyl)lysine + NADH + H+

Reactions in KEGG:
- Dihydrolipoamide + NAD+ <=> Lipoamide + NADH + H+ (R01698)
- Dihydrolipoylprotein + NAD+ <=> Lipoylprotein + NADH + H+ (R03815)
- Enzyme N6-(dihydrolipoyl)lysine + NAD+ <=> Enzyme N6-(lipoyl)lysine + NADH + H+ (R07618)
- [Protein]-N6-[(R)-dihydrolipoyl]-L-lysine + NAD+ <=> Protein N6-(lipoyl)lysine + NADH + H+ (R08550)

Substrates:
- protein N6-(dihydrolipoyl)lysine; NAD+

Products:
- protein N6-(lipoyl)lysine; NADH; H+

Pathways:
- Glycolysis / Gluconeogenesis (map00010)
- Citrate cycle (TCA cycle) (map00020)
- Glycine, serine and threonine metabolism (map00260)
- Valine, leucine and isoleucine degradation (map00280)
- Lysine degradation (map00310)
- Tryptophan metabolism (map00380)
- Pyruvate metabolism (map00620)
- Propanoate metabolism (map00640)
- Lipoic acid metabolism (map00785)
- Metabolic pathways (map01100)
- Biosynthesis of secondary metabolites (map01110)
- Microbial metabolism in diverse environments (map01120)

Comment:
- A flavoprotein (FAD). A component of the multienzyme 2-oxo-acid dehydrogenase complexes. In the pyruvate dehydrogenase complex, it binds to the core of EC 2.3.1.12, dihydrolipoyllysine-residue acetyltransferase, and catalyses oxidation of its dihydrolipoyl groups. It plays a similar role in the oxoglutarate and 3-methyl-2-oxobutanoate dehydrogenase complexes. Another substrate is the dihydrolipoyl group in the H-protein of the glycine-cleavage system ({AminoAcid/GlyCleave} for diagram), in which it acts, together with EC 1.4.4.2, glycine dehydrogenase (decarboxylating), and EC 2.1.2.10, aminomethyltransferase, to break down glycine. It can also use free dihydrolipoate, dihydrolipoamide or dihydrolipoyllysine as substrate. This enzyme was first shown to catalyse the oxidation of NADH by methylene blue; this activity was called diaphorase. The glycine cleavage system is composed of four components that only loosely associate: the P protein (EC 1.4.4.2), the T protein (EC 2.1.2.10), the L protein (EC 1.8.1.4) and the lipoyl-bearing H protein [6].

Orthologs:
- dihydrolipoyl dehydrogenase (DLD, lpd, K00382): human DLD; budding yeast LPD1; Arabidopsis mtLPD1, LPD1, mtLPD2, AT4G16155; E. coli lpd

History:
- EC 1.8.1.4 created 1961 as EC 1.6.4.3, modified 1976, transferred 1983 to EC 1.8.1.4, modified 2003, modified 2006

References:
- Massey V. Lipoyl dehydrogenase. In: Boyer PD, Lardy H, Myrback K (eds). The Enzymes. 2nd ed. Vol. 7. New York: Academic Press; 1963. p. 275-306.
- MASSEY V et al. Intermediates in the catalytic action of lipoyl dehydrogenase (diaphorase). Biochem J 77:341-51 (1960) PMID:13767908
- SAVAGE N. Preparation and properties of highly purified diaphorase. Biochem J 67:146-55 (1957) PMID:13471525
- Straub FB. Isolation and properties of a flavoprotein from heart muscle tissue. Biochem J 33:787-92 (1939) PMID:16746974
- Perham RN. Swinging arms and swinging domains in multifunctional enzymes: catalytic machines for multistep reactions. Annu Rev Biochem 69:961-1004 (2000) PMID:10966480
- Nesbitt NM et al. Expression, purification, and physical characterization of Escherichia coli lipoyl(octanoyl)transferase. Protein Expr Purif 39:269-82 (2005) PMID:15642479
